Organism: Bacillales
Source: RegPrecise 3
Regulator type: RNA regulatory element
Genomes: Oceanobacillus iheyensis HTE831 (1 genes); Bacillus cereus ATCC 14579 (2 genes); Bacillus halodurans C-125 (3 genes); Bacillus licheniformis DSM 13 (4 genes); Bacillus pumilus SAFR-032 (6 genes); Paenibacillus sp. JDR-2 (1 genes); Anoxybacillus flavithermus WK1 (3 genes)

Regulated gene orthologs, most conserved first:
- tlpA (Methyl-accepting chemotaxis sensory transducer): 3 of 7 genomes (BC0422, Pjdr2_3934, Aflv_0339)
- srfAA (Surfactin synthetase subunit 1): 2 of 7 genomes (BLi00401, BPUM_0319)
- srfAB (Surfactin synthetase subunit 2): 2 of 7 genomes (BLi00402, BPUM_0320)
- srfAC (Surfactin synthetase subunit 1): 2 of 7 genomes (BLi00403, BPUM_0321)
- srfAD (Surfactin synthetase thioesterase subunit (EC 3.1.2.-)): 2 of 7 genomes (BLi00404, BPUM_0324)
- sinR (SinR, regulator of post-exponential-phase responses genes (competence and sporulation)): 1 of 7 genomes (OB2524)
- BH0563 (Hypothetical protein): 1 of 7 genomes (BH0563)
- BH0564 (Hypothetical protein): 1 of 7 genomes (BH0564)
- mcp (Methyl-accepting chemotaxis protein): 1 of 7 genomes (BH0565)
- sspH (Small, acid-soluble spore protein H): 1 of 7 genomes (Aflv_1599)

Regulog: GEMM_RNA_motif - Bacillales
Biological process: Second messenger response
Effector: Cyclic diguanylate
Regulator family: RF01051
